Text mining of the figure suggests these Homo sapiens genes: BCR, CD19, IRS1, RAC1, PTEN, PDK1, CD37, TSC2, BAD, RHEB, GAL, BRCA1, RBL2

Caption: Differentially expressed genes enriching the PI3K-AKT signalling pathway (fca04151) in CLs, LB fHER2-, and normal-like TN tumours. The boxes illustrating DEGs are uniformly divided by the number of sample groups; representing from left to right: CLs, LB fHER2- tumours, and Normal-like TN tumours. Gene log2 fold change relative to controls is indicated in yellow (upregulated) or blue (downregulated), white boxes represent genes not detected. Data on KEGG graph rendered by “Pathview” (https://pathview.uncc.edu/).
Paper: Transcription profiling of feline mammary carcinomas and derived cell lines reveals biomarkers and drug targets associated with metabolic and cell cycle pathways. José Luis Granados-Soler, et al. Sci Rep. 2022;12:17025. PMC9553959, F3
Pathway figure: Transcription profiling of feline mammary carcinomas and derived cell lines reveals biomarkers and drug targets associated with metabolic and cell cycle pathways
